Candidate Homo sapiens genes, from OCR of the figure and alias matching: FABP4, FAS, TLR4, ABCA1
Candidate Mus musculus genes, from OCR of the figure and alias matching: fa, Fabp4, Fas, Tlr4, Abca1, smc

Caption: Possible intracellular and extracellular functions of FABP4FABP4 is abundant in the cytosolic fraction of adipocytes and can bind one long-chain fatty acid (FA), including palmitic acid (PA), stearic acid (SA), oleic acid (OA), linoleic acid (LA) or α-linolenic acid (ALA). FABP4 facilitates the transport of FAs to specific organelles in the cell such as the mitochondrion, peroxisome, endoplasmic reticulum (ER) and nucleus, regulates enzyme activity, and stores excess FA as lipid droplets in adipocytes. LA-bound, but not SA- or OA-bound, FABP4 can be moved into the nucleus by unmasking of the nuclear localization signal (NLS). The protein-protein interactions of FABP4 with hormone-sensitive lipase (HSL) and comparative gene identification-58 (CGI-58), a potent co-activator of adipose triglyceride lipase (ATGL), regulate intracellular triglyceride hydrolysis, and FABP4 is secreted from adipocytes in a non-classical pathway associated with lipolysis. FABP4 in macrophages inhibits the peroxisome proliferator-activated receptor γ (PPARγ)-liver X receptor α (LXRα)-ATP-binding cassette A1 (ABCA1) pathway and induces inflammatory responses through activation of the inhibitor of nuclear kappa B kinase (IKK)-nuclear factor-kappa B (NF-κB) and c-Jun N-terminal kinase (JNK)-activator protein-1 (AP-1) pathways. FABP4 is ectopically induced in injured arterial endothelial cells (ECs). Macrophages and ECs can also secrete FABP4. Secreted FABP4 may act as a carrier of LA and ALA, essential polyunsaturated FAs, to organs because of high affinities for FABP4 under normal conditions. Circulating FABP4 may affect several responses in target cells, including macrophages, ECs, smooth muscle cells (SMCs), adipocytes and other cells, through unidentified receptor-mediated effects in bound FA-dependent and -independent manners and/or possible internalization of FABP4 into the cell. Obesity and increased visceral fat promote oxidative stress. An oxidative stress condition can induce conformation change of the FABP4 structure and decrease affinity of most of the FAs, except for PA, for FABP4. Under a specific condition such as obesity-induced oxidative stress, PA would have relatively high affinity for FABP4, leading to PA-dependent inflammatory responses through unidentified receptors of PA-bound FABP4 and/or delivery of PA to toll-like receptor 4 (TLR4).Receptor*, an unidentified receptor of non-specific FA-bound FABP4. Receptor†, an unidentified receptor of specific PA-bound FABP4.
Paper: Fatty Acid-Binding Protein 4 in Cardiovascular and Metabolic Diseases. Masato Furuhashi. J Atheroscler Thromb. 2019 Mar 1;26(3):216-232. PMC6402888, F2
Pathway figure: Fatty Acid-Binding Protein 4 in Cardiovascular and Metabolic Diseases.
